Reaction: diphosphate (MNXM11) + AMP (MNXM728294) + O-(S-hexanoylpantetheine-4'-phosphoryl)-L-serine residue (MNXM728620) = hexanoate (MNXM1653) + ATP (MNXM3) + a soluble [acyl-carrier protein] (MNXM740695)
Mass and charge balanced.
Compounds:
- diphosphate (MNXM11; chebi:33019), HO7P2, charge -3, SMILES [H]OP(=O)([O-])OP(=O)([O-])[O-]
- AMP (MNXM728294; chebi:456215), C10H12N5O7P, charge -2, SMILES NC1=NC=NC2=C1N=CN2[C@@H]1O[C@H](COP(=O)([O-])[O-])[C@@H](O)[C@H]1O
- O-(S-hexanoylpantetheine-4'-phosphoryl)-L-serine residue (MNXM728620; chebi:78459), C20H35N3O9PS*2, charge -1, SMILES [*]N[C@@H](COP(=O)([O-])OCC(C)(C)[C@@H](O)C(=O)NCCC(=O)NCCSC(=O)CCCCC)C([*])=O
- hexanoate (MNXM1653; chebi:17120), C6H11O2, charge -1, SMILES CCCCCC(=O)[O-]
- ATP (MNXM3; chebi:30616), C10H12N5O13P3, charge -4, SMILES NC1=NC=NC2=C1N=CN2[C@@H]1O[C@H](COP(=O)([O-])OP(=O)([O-])OP(=O)([O-])[O-])[C@@H](O)[C@H]1O
- a soluble [acyl-carrier protein] (MNXM740695; metacycM:ACP), C14H25N3O8PS*2, charge -1, SMILES [*]N[C@@H](COP(=O)([O-])OCC(C)(C)[C@@H](O)C(=O)NCCC(=O)NCCS)C([*])=O

The same reaction in each source database:
- MetaCyc: hexanoate + a soluble [acyl-carrier protein] + ATP => a hexanoyl-[acp] + AMP + diphosphate

Names: medium-chain-fatty-acid--[acyl-carrier-protein] ligase
EC numbers: 6.2.1.47 (medium-chain-fatty-acid--[acyl-carrier-protein] ligase)
Source identifiers: MetaCyc RXN-16468
MetaNetX MNXR120112
